Organism: Homo sapiens
Source: UniProt family, family

Members (74):
1. CPLANE2, DNAJC27, IFT22, IFT27, RAB10, RAB11A, RAB11B, RAB12, RAB13, RAB14, RAB15, RAB17, RAB18, RAB19, RAB1A, RAB1B, RAB1C, RAB20, RAB21, RAB22A, RAB23, RAB24, RAB25, RAB26, RAB27A, RAB27B, RAB28, RAB29, RAB2A, RAB2B, RAB30, RAB31, RAB32, RAB33A, RAB33B, RAB34, RAB35, RAB36, RAB37, RAB38, RAB39A, RAB39B, RAB3A, RAB3B, RAB3C, RAB3D, RAB40A, RAB40AL, RAB40B, RAB40C
2. RAB41, RAB42, RAB43, RAB44, RAB4A, RAB4B, RAB5A, RAB5B, RAB5C, RAB6A, RAB6B, RAB6C, RAB6D, RAB7A, RAB7B, RAB8A, RAB8B, RAB9A, RAB9B, RABL2A, RABL2B, RABL3, RABL6, RASEF

Category: Small GTPase superfamily, Rab